CTP biosynthesis via de novo pathway in Pseudomonas savastanoi pv. phaseolicola (strain 1448A / Race 6) (Pseudomonas syringae pv. phaseolicola (strain 1448A / Race 6))

Class: Pyrimidine metabolism

Sub-pathway: UDP from UMP (UMPK route)
Step 1 of 1: Uridylate kinase, gene pyrH (PSPPH_3838), UniProt Q48F61, EC 2.7.4.22
  UMP + ATP = UDP + ADP [RHEA:24400]
  Regulation: Inhibited by UTP.
  Location: Cytoplasm
  Evidence for the pathway: by sequence model

Sub-pathway: CTP from UDP
Step 2 of 2: CTP synthase, gene pyrG (PSPPH_3822), UniProt Q48F77, EC 6.3.4.2
  UTP + L-glutamine + ATP + H2O = CTP + L-glutamate + ADP + phosphate + 2 H(+) [RHEA:26426]
  L-glutamine + H2O = L-glutamate + NH4(+) [RHEA:15889]
  UTP + NH4(+) + ATP = CTP + ADP + phosphate + 2 H(+) [RHEA:16597]
  Regulation: Allosterically activated by GTP, when glutamine is the substrate; GTP has no effect on the reaction when ammonia is the substrate. The allosteric effector GTP functions by stabilizing the protein conformation that binds the tetrahedral intermediate(s) formed during glutamine hydrolysis. Inhibited by the product CTP, via allosteric rather than competitive inhibition.
  Evidence for the pathway: by sequence model
